Cnr2, cannabinoid receptor 2 (macrophage) (Rattus norvegicus)

Lipid-related gene in the LIPID MAPS Proteome Database (LMP012659). Gene ID 57302. UniProt Q9QZN9.

Synonyms: CB2; CB-2; CB2C; CNR2C;
Alternate names: cannabinoid receptor 2; rCB2; CB2 receptor; peripheral cannabinoid receptor;
Map Location: 5q36
Summary: G-protein-coupled transmembrane receptor; pertussis toxin-sensitive modulator of adenylate cyclase activity [RGD, Feb 2006]
Function: Heterotrimeric G protein-coupled receptor for endocannabinoid 2-arachidonoylglycerol mediating inhibition of adenylate cyclase. May function in inflammatory response, nociceptive transmission and bone homeostasis (By similarity)
Ptm: Constitutively phosphorylated on Ser-352; phosphorylation increases cell internalization and desensitizes the receptor
Similarity: Belongs to the G-protein coupled receptor 1 family
Subcellular Location: Cell membrane ; Multi-pass membrane protein . Cell projection, dendrite . Perikaryon . Note=Localizes to apical dendrite of pyramidal neurons.
Tissue Specificity: Expressed in spleen and brain by neurons and glial cells (at protein level). Expressed in lung, testis and thymus but not in heart, liver or kidney. Expressed in cerebellum, cortex and brainstem. {ECO:0000269 PubMed:12084572, ECO:0000269 PubMed:12153574, ECO:0000269 PubMed:16224028, ECO:0000269 PubMed:18286196}.
KEGG pathways: Neuroactive ligand-receptor interaction
Reactome pathways: Class A/1 (Rhodopsin-like receptors); G alpha (i) signalling events; GPCR downstream signaling; GPCR ligand binding; Signaling by GPCR; Signal Transduction
GO function: cannabinoid receptor activity (IDA); G-protein coupled receptor activity (IDA)
GO process: cannabinoid signaling pathway (IDA); G-protein coupled receptor signaling pathway (IDA); inflammatory response (IEA); negative regulation of action potential (IMP); negative regulation of inflammatory response (IDA); negative regulation of mast cell activation (IDA); negative regulation of nitric-oxide synthase activity (IMP); negative regulation of synaptic transmission, GABAergic (IMP); response to amphetamine (IEP); response to lipopolysaccharide (IMP); sensory perception of pain (IMP)
GO component: dendrite (IDA); extrinsic component of cytoplasmic side of plasma membrane (IDA); integral component of membrane (TAS); neuronal cell body (IDA); neuron projection (IDA)
Domains: Cannabinoid receptor family; Cannabinoid receptor type 2; G protein-coupled receptor, rhodopsin-like; GPCR, rhodopsin-like, 7TM